MNXR144090: RXN-8880.c

Reaction: UDP (MNXM1102128) + H(+) (MNXM1) + beta-solanine (MNXM728093) = gamma-solanine (MNXM13303) + UDP-alpha-D-glucose (MNXM1364019)
Mass and charge balanced.
Compounds:
- UDP (MNXM1102128; chebi:58223), C9H11N2O12P2, charge -3, SMILES O=C1C=CN([C@@H]2O[C@H](COP(=O)([O-])OP(=O)([O-])[O-])[C@@H](O)[C@H]2O)C(=O)N1
- H(+) (MNXM1; mnx:PROTON), H, charge 1, SMILES [H+]
- beta-solanine (MNXM728093; metacycM:CPD-9212), C39H64NO11, charge 1, SMILES C[C@H]1CC[C@@H]2[C@@H](C)[C@H]3[C@H](C[C@H]4[C@@H]5CC=C6C[C@@H](O[C@@H]7O[C@H](CO)[C@H](O)[C@H](O[C@@H]8O[C@H](CO)[C@@H](O)[C@H](O)[C@H]8O)[C@H]7O)CC[C@]6(C)[C@H]5CC[C@]34C)[NH+]2C1
- gamma-solanine (MNXM13303; metacycM:CPD-9213), C33H54NO6, charge 1, SMILES C[C@H]1CC[C@@H]2[C@@H](C)[C@H]3[C@H](C[C@H]4[C@@H]5CC=C6C[C@@H](O[C@@H]7O[C@H](CO)[C@H](O)[C@H](O)[C@H]7O)CC[C@]6(C)[C@H]5CC[C@]34C)[NH+]2C1
- UDP-alpha-D-glucose (MNXM1364019; chebi:58885), C15H22N2O17P2, charge -2, SMILES O=C1C=CN([C@@H]2O[C@H](COP(=O)([O-])OP(=O)([O-])O[C@H]3O[C@H](CO)[C@@H](O)[C@H](O)[C@H]3O)[C@@H](O)[C@H]2O)C(=O)N1

The same reaction in each source database:
- MetaCyc RXN-8880: UDP-alpha-D-glucose + gamma-solanine => beta-solanine + UDP + H+
- ModelSEED rxn25205 (RXN-8880.c): beta-D-Galactopyranoside, (3beta)-solanid-5-en-3-yl + UDP-GLUCOSE = UDP + beta-solanine
- ModelSEED rxn37375 (RXN-8880.c.metaexp.CPD-12575): UDP-glucose + beta-D-Galactopyranoside, (3beta)-solanid-5-en-3-yl = UDP + beta-solanine
